Candidate Homo sapiens genes, from OCR of the figure and alias matching: FSHR, GRK2, GRK3, RPS6, GRK5, GRK6
Candidate Mus musculus genes, from OCR of the figure and alias matching: Fshr, Grk2, Grk3, Rps6, Grk5, Grk6

Caption: FSH- induced β-arrestin-dependent pathway. Initially, the perception of β-arrestins' role was restricted to the control of desensitization of FSHR and its recycling. This view has progressively evolved towards a more general role of β-arrestins as adapters and transducers leading to the activation of MAPK, ERK and rpS6 independent of G proteins upon FSH stimulation. GRK2/3 and GRK 5/6 control the fate of the activated FSHR (i.e., desensitization or signaling) presumably through phosphorylation of distinct serine and threonines within the receptor's C-tail. Solid lines represent facilitatory outcomes whereas, the dotted ones pertain to the inhibitory results. Adapted from Gloaguen et al. under CC-BY License.
Paper: Overview of follicle stimulating hormone and its receptors in reproduction and in stem cells and cancer stem cells. Swati Haldar, et al. Int J Biol Sci. 2022;18(2):675-692. PMC8741861, F7
Pathway figure: Follicle stimulating hormone and its receptors in reproduction and in stem cells and cancer stem cells
